Target: CYP7A1
Class: enzyme
Family: CYP5, CYP7 and CYP8 families
Genes: human CYP7A1; mouse Cyp7a1; rat Cyp7a1

Ligands:
1. (2S,4S)-ketoconazole (inhibitor, inhibition; pIC50 9.7; human; PMID 1495014)